Pathway: geranyl diphosphate biosynthesis
Organism: Mus musculus (Mouse)

Class: Isoprenoid biosynthesis

Sub-pathway: geranyl diphosphate from dimethylallyl diphosphate and isopentenyl diphosphate
Step 1 of 1: Farnesyl pyrophosphate synthase, gene Fdps, UniProt Q920E5, EC 2.5.1.10, 2.5.1.1
  isopentenyl diphosphate + dimethylallyl diphosphate = (2E)-geranyl diphosphate + diphosphate [RHEA:22408]
  isopentenyl diphosphate + (2E)-geranyl diphosphate = (2E,6E)-farnesyl diphosphate + diphosphate [RHEA:19361]
  Cofactors: Mg(2+)
  Regulation: Inactivated by interferon-induced RSAD2. This inactivation may result of disruption of lipid rafts at the plasma membrane, and thus have an antiviral effect since many enveloped viruses need lipid rafts to bud efficiently out of the cell (By similarity).
  Location: Cytoplasm
Step 1 of 1: Geranylgeranyl pyrophosphate synthase, gene Ggps1, UniProt Q9WTN0, EC 2.5.1.-, 2.5.1.1, 2.5.1.29, 2.5.1.10
  isopentenyl diphosphate + dimethylallyl diphosphate = (2E)-geranyl diphosphate + diphosphate [RHEA:22408]
  isopentenyl diphosphate + (2E)-geranyl diphosphate = (2E,6E)-farnesyl diphosphate + diphosphate [RHEA:19361]
  isopentenyl diphosphate + (2E,6E)-farnesyl diphosphate => (2E,6E,10E)-geranylgeranyl diphosphate + diphosphate [RHEA:17653] PMID:10101267
  Cofactors: Mg(2+)
  Location: Cytoplasm. Cytoplasm, perinuclear region. Cytoplasm, myofibril, sarcomere, Z line
  Function: Catalyzes the trans-addition of the three molecules of isopentenyl diphosphate (IPP) onto dimethylallyl pyrophosphate (DMAPP) to form geranylgeranyl pyrophosphate, an important precursor of carotenoids and geranylated proteins.
